Benedict2011 - Genome-scale metoblic network of Methanosarcina acetivorans (iMB745) (BioModels BIOMD0000001097): Transport reactions
Organism: Methanosarcina acetivorans
93 reactions and 170 genes.

1. 4-Aminobenzoate transport via symport (4ABZt2r)
   4abz [extracellular] + h [extracellular] <-> 4abz [cytoplasm] + h [cytoplasm]

2. ACTNt2r
   actn-R [extracellular] + h [extracellular] <-> actn-R [cytoplasm] + h [cytoplasm]

3. ACt3r
   ac [extracellular] + hco3 [cytoplasm] <-> ac [cytoplasm] + hco3 [extracellular]
   Genes: MA4008

4. ALACt2r
   alac-S [extracellular] + h [extracellular] <-> alac-S [cytoplasm] + h [cytoplasm]

5. H+-exporting ATPase (ATPS1), EC 3.6.3.6
   atp [cytoplasm] + h2o [cytoplasm] + h [cytoplasm] -> adp [cytoplasm] + 2 h [extracellular] + pi [cytoplasm]
   Genes: MA1678 or MA2833

6. ATP synthase (four protons for one ATP) (ATPS4r), EC 3.6.3.14
   adp [cytoplasm] + 4 h [extracellular] + pi [cytoplasm] <-> atp [cytoplasm] + h2o [cytoplasm] + 3 h [cytoplasm]
   Genes: MA4152 and MA4153 and MA4154 and MA4155 and MA4156 and MA4157 and MA4158 and MA4159 and MA4160

7. BMt
   biomass_met [cytoplasm] -> biomass_met [extracellular]

8. BTNabc
   atp [cytoplasm] + btn [extracellular] + h2o [cytoplasm] -> adp [cytoplasm] + btn [cytoplasm] + h [cytoplasm] + pi [cytoplasm]
   Genes: MA4340 and (MA4341 or MA4342) and MA4343

9. Biotin uptake (BTNt2i)
   btn [extracellular] + h [extracellular] <-> btn [cytoplasm] + h [cytoplasm]
   Genes: MA4340

10. CBIabc, EC 3.6.3.33
   atp [cytoplasm] + cbi [extracellular] + h2o [cytoplasm] -> adp [cytoplasm] + cbi [cytoplasm] + h [cytoplasm] + pi [cytoplasm]
   Genes: MA4604 and MA4605 and MA4606

11. CBL1HBIabc
   atp [cytoplasm] + cbl1hbi [extracellular] + h2o [cytoplasm] -> adp [cytoplasm] + cbl1hbi [cytoplasm] + h [cytoplasm] + pi [cytoplasm]
   Genes: MA4604 and MA4605 and MA4606

12. Cob(1)alamin transport via ABC system (CBL1abc), EC 3.6.3.33
   atp [cytoplasm] + cbl1 [extracellular] + h2o [cytoplasm] -> adp [cytoplasm] + cbl1 [cytoplasm] + h [cytoplasm] + pi [cytoplasm]
   Genes: MA4604 and MA4605 and MA4606

13. Cadmium transport out via ABC system (CD2abc1), EC 3.6.3.3, 3.6.3.46
   atp [cytoplasm] + cd2 [cytoplasm] + h2o [cytoplasm] -> adp [cytoplasm] + cd2 [extracellular] + h [cytoplasm] + pi [cytoplasm]
   Genes: MA0549 or MA3366 or MA3632

14. Cadminum transport out via antiport (CD2t4)
   cd2 [cytoplasm] + h [extracellular] + k [extracellular] <-> cd2 [extracellular] + h [cytoplasm] + k [cytoplasm]
   Genes: MA1117

15. K+-Cl- cotransport (KCCt)
   cl [cytoplasm] + k [cytoplasm] -> cl [extracellular] + k [extracellular]
   Genes: MA4506

16. Major Facilitator(MFS) TCDB:2.A.1.14.6 (Clt)
   cl [extracellular] <-> cl [cytoplasm]
   Genes: MA3609

17. Na+-Cl- cotransport (NCCt)
   cl [cytoplasm] + na1 [extracellular] -> cl [extracellular] + na1 [cytoplasm]
   Genes: MA4506

18. ALAt4r
   ala-L [extracellular] + na1 [extracellular] <-> ala-L [cytoplasm] + na1 [cytoplasm]
   Genes: MA2837

19. CAt6
   ca2 [cytoplasm] + na1 [extracellular] <-> ca2 [extracellular] + na1 [cytoplasm]
   Genes: MA2008 or MA2817 or MA3021

20. Calcium transport via ABC system (CA2abc), EC 3.6.3, 3.6.3.8
   atp [cytoplasm] + ca2 [extracellular] + h2o [cytoplasm] -> adp [cytoplasm] + ca2 [cytoplasm] + h [cytoplasm] + pi [cytoplasm]
   Genes: MA4082

21. GLYt4r
   gly [extracellular] + na1 [extracellular] <-> gly [cytoplasm] + na1 [cytoplasm]
   Genes: MA2837

22. MTSPCMMT
   5hbc_red [cytoplasm] + h [cytoplasm] + mh4spt [cytoplasm] + 2 na1 [cytoplasm] <-> h4spt [cytoplasm] + m5hbc [cytoplasm] + 2 na1 [extracellular]
   Genes: (MA0150 or MA0849 or MA4360) and MA0269 and MA0270 and MA0271 and MA0272 and MA0273 and MA0274 and MA0275 and MA0276

23. Na+/glutamate symport (GLUt4)
   glu-L [extracellular] + na1 [extracellular] -> glu-L [cytoplasm] + na1 [cytoplasm]
   Genes: MA2961

24. Sodium proton antiporter  HNA is 11 (NAt3_1)
   h [extracellular] + na1 [cytoplasm] <-> h [cytoplasm] + na1 [extracellular]
   Genes: (MA4566 and MA4567 and MA4568 and MA4569 and MA4570 and MA4572 and MA4665) or MA2633

25. Na+/Proline-L symporter (PROt4)
   na1 [extracellular] + pro-L [extracellular] -> na1 [cytoplasm] + pro-L [cytoplasm]
   Genes: MA0279 or MA1316

26. Na+/K+ Exchanging ATPase (NaKt_1), EC 3.6.3.9
   atp [cytoplasm] + h2o [cytoplasm] + k [extracellular] + na1 [cytoplasm] -> adp [cytoplasm] + h [cytoplasm] + k [cytoplasm] + na1 [extracellular] + pi [cytoplasm]
   Genes: MA4378

27. Potassium reversible transport  via proton symport (Kt2r)
   h [extracellular] + k [extracellular] <-> h [cytoplasm] + k [cytoplasm]
   Genes: MA1527 or MA1550 or MA2034 or MA2218 or MA2448 or MA3398

28. Zinc transport out via antiport (ZN2t4)
   h [extracellular] + k [extracellular] + zn2 [cytoplasm] <-> h [cytoplasm] + k [cytoplasm] + zn2 [extracellular]
   Genes: MA1117

29. Zinc transport via ABC system (ZNabc), EC 3.6.3.5
   atp [cytoplasm] + h2o [cytoplasm] + zn2 [extracellular] -> adp [cytoplasm] + h [cytoplasm] + pi [cytoplasm] + zn2 [cytoplasm]
   Genes: MA0023 and MA0024 and MA0025

30. Znabc2
   atp [cytoplasm] + h2o [cytoplasm] + zn2 [cytoplasm] -> adp [cytoplasm] + h [cytoplasm] + pi [cytoplasm] + zn2 [extracellular]
   Genes: MA0549 or MA3366 or MA3632

31. Naabc
   atp [cytoplasm] + h2o [cytoplasm] + na1 [cytoplasm] -> adp [cytoplasm] + h [cytoplasm] + na1 [extracellular] + pi [cytoplasm]
   Genes: MA2433 and MA2434 and MA2435 and MA2436 and MA2437 and MA2438 and MA2439 and MA2440 and MA2441

32. PPA_3
   h2o [cytoplasm] + na1 [cytoplasm] + ppi [cytoplasm] -> h [cytoplasm] + na1 [extracellular] + 2 pi [cytoplasm]
   Genes: MA3879

33. RNF
   2 fdred [cytoplasm] + 2 h [cytoplasm] + mphen [cytoplasm] + 3 na1 [cytoplasm] -> 2 fdox [cytoplasm] + mphenh2 [cytoplasm] + 3 na1 [extracellular]
   Genes: MA0658 and MA0659 and MA0660 and MA0661 and MA0662 and MA0663 and MA0664 and MA0665

34. F4D
   f420-2h2 [cytoplasm] + h [cytoplasm] + mphen [cytoplasm] <-> f420-2 [cytoplasm] + 2 h [extracellular] + mphenh2 [cytoplasm]
   Genes: MA1494 and MA1495 and MA1496 and MA1497 and MA1498 and MA1499 and MA1500 and MA1501 and MA1502 and MA1503 and MA1504 and MA1505 and MA1506 and (MA1507 or MA1509) and MA3732

35. HDR
   2 h [cytoplasm] + hsfd [cytoplasm] + mphenh2 [cytoplasm] -> cob [cytoplasm] + com [cytoplasm] + 2 h [extracellular] + mphen [cytoplasm]
   Genes: (MA0526 or MA0688) and MA0687

36. H+/K+ gastric/non-gastric P-ATPase and ABC ATPase (HKt), EC 3.6.3.10, 3.6.3.12
   atp [cytoplasm] + h2o [cytoplasm] + k [extracellular] -> adp [cytoplasm] + h [extracellular] + k [cytoplasm] + pi [cytoplasm]
   Genes: MA3999

37. Methanethiol diffusion (CH4St)
   ch4s [extracellular] <-> ch4s [cytoplasm]

38. CH4t
   ch4 [cytoplasm] <-> ch4 [extracellular]

39. CO2 transporter via diffusion (CO2t)
   co2 [cytoplasm] <-> co2 [extracellular]

40. CO transporter via diffusion (COt)
   co [cytoplasm] <-> co [extracellular]

41. L cysteine reversible transport via proton symport (CYSt2r)
   cys-L [extracellular] + h [extracellular] <-> cys-L [cytoplasm] + h [cytoplasm]

42. DMAt
   dma [extracellular] + h [extracellular] <-> dma [cytoplasm] + h [cytoplasm]
   Genes: MA0143

43. DMSt
   dms [extracellular] <-> dms [cytoplasm]

44. Ethanolamine transport inout via proton symport (ETHAt6)
   etha [extracellular] + h [extracellular] <-> etha [cytoplasm] + h [cytoplasm]
   Genes: MA0143

45. Iron (II) transport via ABC system (FE2abc)
   atp [cytoplasm] + fe2 [extracellular] + h2o [cytoplasm] -> adp [cytoplasm] + fe2 [cytoplasm] + h [cytoplasm] + pi [cytoplasm]
   Genes: MA3477 and (MA3478 or MA3479)

46. Iron (III) transport via ABC system (FE3abc), EC 3.6.3.30
   atp [cytoplasm] + fe3 [extracellular] + h2o [cytoplasm] -> adp [cytoplasm] + fe3 [cytoplasm] + h [cytoplasm] + pi [cytoplasm]
   Genes: (MA1230 or MA1231 or MA1232 or MA3357) and (MA1233 or MA3358) and (MA1234 or MA3359)

47. Iron  III  dicitrate transport via ABC system (FEDCabc)
   atp [cytoplasm] + 2 cit [extracellular] + fe3 [extracellular] + h2o [cytoplasm] -> adp [cytoplasm] + 2 cit [cytoplasm] + fe3 [cytoplasm] + h [cytoplasm] + pi [cytoplasm]
   Genes: (MA0950 and MA0951 and MA0952) or (MA2148 and MA2149 and MA2150)

48. Folate transport via proton simport (FOLt)
   fol [extracellular] + h [extracellular] <-> fol [cytoplasm] + h [cytoplasm]

49. Formate transport via diffusion (FORt)
   for [cytoplasm] + h [cytoplasm] <-> for [extracellular] + h [extracellular]

50. Glycoaldehydye reversible transport (GCALDt)
   gcald [extracellular] <-> gcald [cytoplasm]

51. D-gluconate transport via proton symport, reversible (GLCNt2r)
   glcn [extracellular] + h [extracellular] <-> glcn [cytoplasm] + h [cytoplasm]
   Genes: MA0021

52. L glutamate transport via proton symport  reversible (GLUt2r)
   glu-L [extracellular] + h [extracellular] -> glu-L [cytoplasm] + h [cytoplasm]
   Genes: MA2961

53. Glycine betaine transport via ABC system (GLYBabc)
   atp [cytoplasm] + glyb [extracellular] + h2o [cytoplasm] -> adp [cytoplasm] + glyb [cytoplasm] + h [cytoplasm] + pi [cytoplasm]
   Genes: MA2145 and MA2146 and MA2147

54. H2O transport via diffusion (H2Ot)
   h2o [extracellular] <-> h2o [cytoplasm]

55. H2St
   h2s [extracellular] <-> h2s [cytoplasm]

56. Hydrogen transport (H2td)
   h2 [cytoplasm] <-> h2 [extracellular]

57. Ydroxyphenylacetate transport in via proton symporter (HPACt2r)
   4hphac [extracellular] + h [extracellular] <-> 4hphac [cytoplasm] + h [cytoplasm]

58. L isoleucine reversible transport via proton symport (ILEt2r)
   h [extracellular] + ile-L [extracellular] <-> h [cytoplasm] + ile-L [cytoplasm]
   Genes: MA3437 and MA3438

59. IND3ACt2r
   h [cytoplasm] + ind3ac [cytoplasm] <-> h [extracellular] + ind3ac [extracellular]

60. L leucine reversible transport via proton symport (LEUt2r)
   h [extracellular] + leu-L [extracellular] <-> h [cytoplasm] + leu-L [cytoplasm]
   Genes: MA3437 and MA3438

61. L lysine transport out via proton antiport reversible (LYSt3r)
   h [extracellular] + lys-L [cytoplasm] <-> h [cytoplasm] + lys-L [extracellular]
   Genes: MA2108

62. Methanol diffusion (MEOHt2)
   meoh [extracellular] <-> meoh [cytoplasm]

63. MMAt
   h [extracellular] + mma [extracellular] <-> h [cytoplasm] + mma [cytoplasm]
   Genes: MA0143

64. Manganese transport via ABC system (MNabc), EC 3.6.3.35
   atp [cytoplasm] + h2o [cytoplasm] + mn2 [extracellular] -> adp [cytoplasm] + h [cytoplasm] + mn2 [cytoplasm] + pi [cytoplasm]
   Genes: MA0023 and MA0024 and MA0025

65. Molybdate transport via ABC system (MOBDabc), EC 3.6.3.29
   atp [cytoplasm] + h2o [cytoplasm] + mobd [extracellular] -> adp [cytoplasm] + h [cytoplasm] + mobd [cytoplasm] + pi [cytoplasm]
   Genes: (MA0280 and MA0281 and MA0282) or (MA0323 and MA0324 and MA0325) or (MA1235 and MA1236 and MA1237) or (MA2280 and MA2281 and MA2282)

66. N2tr
   n2 [extracellular] <-> n2 [cytoplasm]

67. NACUP
   nac [extracellular] -> nac [cytoplasm]

68. Ammonia reversible transport (NH4t)
   nh4 [extracellular] <-> nh4 [cytoplasm]
   Genes: (MA3917 or MA3918) and MA4207

69. PACt2r
   h [extracellular] + pac [extracellular] <-> h [cytoplasm] + pac [cytoplasm]

70. Phosphate transport via ABC system (PIabc), EC 3.6.3.27
   atp [cytoplasm] + h2o [cytoplasm] + pi [extracellular] -> adp [cytoplasm] + h [cytoplasm] + 2 pi [cytoplasm]
   Genes: (MA0887 and MA0888 and MA0889 and MA0890) or (MA3093 and MA3094 and MA3095)

71. Inorganic phosphate exchange, diffusion (PIt)
   h [extracellular] + pi [extracellular] -> h [cytoplasm] + pi [cytoplasm]
   Genes: MA2935 or MA3014

72. Pantothenate reversible transport via proton symport (PNTOt2)
   h [extracellular] + pnto-R [extracellular] <-> h [cytoplasm] + pnto-R [cytoplasm]

73. Pyrophosphate energized proton pump (PPA_1), EC 3.6.1.1
   h2o [cytoplasm] + ppi [cytoplasm] -> h [extracellular] + 2 pi [cytoplasm]
   Genes: MA3880

74. L-proline transport via ABC system (PROabc)
   atp [cytoplasm] + h2o [cytoplasm] + pro-L [extracellular] -> adp [cytoplasm] + h [cytoplasm] + pi [cytoplasm] + pro-L [cytoplasm]
   Genes: MA2145 and MA2146 and MA2147

75. Pyruvate transport in via proton symport (PYRt2)
   h [extracellular] + pyr [extracellular] <-> h [cytoplasm] + pyr [cytoplasm]

76. Riboflavin transport in via proton symport (RIBFLVt2)
   h [extracellular] + ribflv [extracellular] <-> h [cytoplasm] + ribflv [cytoplasm]

77. Sulfate transport in via proton symport (SO4t2)
   h [extracellular] + so4 [extracellular] <-> h [cytoplasm] + so4 [cytoplasm]
   Genes: MA1999

78. Sulfate transport via ABC system (SULabc), EC 3.6.3.25
   atp [cytoplasm] + h2o [cytoplasm] + so4 [extracellular] -> adp [cytoplasm] + h [cytoplasm] + pi [cytoplasm] + so4 [cytoplasm]
   Genes: (MA0280 and MA0281 and MA0282) or (MA0323 and MA0324 and MA0325) or (MA1235 and MA1236 and MA1237) or (MA2280 and MA2281 and MA2282)

79. Thiamine transport via ABC system (THMabc)
   atp [cytoplasm] + h2o [cytoplasm] + thm [extracellular] -> adp [cytoplasm] + h [cytoplasm] + pi [cytoplasm] + thm [cytoplasm]

80. TMAt2
   h [extracellular] + tma [extracellular] <-> h [cytoplasm] + tma [cytoplasm]
   Genes: MA0530

81. L tryptophan reversible transport via proton symport (TRPt2r)
   h [cytoplasm] + trp-L [cytoplasm] <-> h [extracellular] + trp-L [extracellular]
   Genes: MA1417

82. UNK CBL1DEGt (UNK_CBL1DEGt)
   unknown_cbl1deg [extracellular] <-> unknown_cbl1deg [cytoplasm]

83. UNK RBFDEGt (UNK_RBFDEGt)
   unknown_rbfdeg [extracellular] <-> unknown_rbfdeg [cytoplasm]

84. L valine reversible transport via proton symport (VALt2r)
   h [extracellular] + val-L [extracellular] <-> h [cytoplasm] + val-L [cytoplasm]
   Genes: MA3437 and MA3438

85. WO4abc
   atp [cytoplasm] + h2o [cytoplasm] + wo4 [extracellular] -> adp [cytoplasm] + h [cytoplasm] + pi [cytoplasm] + wo4 [cytoplasm]
   Genes: MA0280 and MA0281 and MA0282

86. Cobalt (Co+2) transport via diffusion (extracellular to cytoplasm) (COBALTt5)
   cobalt2 [cytoplasm] <-> cobalt2 [extracellular]
   Genes: MA1721

87. Coabc
   atp [cytoplasm] + cobalt2 [extracellular] + h2o [cytoplasm] -> adp [cytoplasm] + cobalt2 [cytoplasm] + h [cytoplasm] + pi [cytoplasm]
   Genes: (MA0393 or MA0869 or MA1748 or MA3552) and (MA0394 or MA0870 or MA1747 or MA3551) and MA3553

88. Copper transport via ABC system (Cuabc), EC 3.6.3.4
   atp [cytoplasm] + cu2 [extracellular] + h2o [cytoplasm] -> adp [cytoplasm] + cu2 [cytoplasm] + h [cytoplasm] + pi [cytoplasm]
   Genes: MA1342

89. Copper export via ATPase (Cut1), EC 3.6.3, 3.6.3.4
   atp [cytoplasm] + cu2 [cytoplasm] + h2o [cytoplasm] -> adp [cytoplasm] + cu2 [extracellular] + h [cytoplasm] + pi [cytoplasm]
   Genes: MA0166 or MA1342

90. Magnesium transport via ABC system (MG2abc), EC 3.6.3.2
   atp [cytoplasm] + h2o [cytoplasm] + mg2 [extracellular] -> adp [cytoplasm] + h [cytoplasm] + mg2 [cytoplasm] + pi [cytoplasm]
   Genes: MA1721

91. Magnesium transport in/out via permease (no H+) (MGt5)
   mg2 [cytoplasm] <-> mg2 [extracellular]
   Genes: MA1721

92. Nickel transport via ABC system (NIabc), EC 3.6.3.24
   atp [cytoplasm] + h2o [cytoplasm] + ni2 [extracellular] -> adp [cytoplasm] + h [cytoplasm] + ni2 [cytoplasm] + pi [cytoplasm]
   Genes: MA3455 and (MA3456 or MA3457) and (MA3458 or MA4673)

93. Nickel transport in/out via permease(noH+) (NIt5)
   ni2 [cytoplasm] <-> ni2 [extracellular]
   Genes: MA1721

Genes: MA4008, MA2837, MA1678, MA2833, MA4152, MA4153, MA4154, MA4155, MA4156, MA4157, MA4158, MA4159, MA4160, MA4340, MA4341, MA4342, MA4343, MA4082, MA2008, MA2817, MA3021, MA4604, MA4605, MA4606, MA0549, MA3366, MA3632, MA1117, MA1721, MA3609, MA0393, MA0869, MA1748, MA3552, MA0394, MA0870, MA1747, MA3551, MA3553, MA1342, MA0166, MA0143, MA1494, MA1495, MA1496, MA1497, MA1498, MA1499, MA1500, MA1501, MA1502, MA1503, MA1504, MA1505, MA1506, MA1507, MA1509, MA3732, MA3477, MA3478, MA3479, MA1230, MA1231, MA1232, MA3357, MA1233, MA3358, MA1234, MA3359, MA0950, MA0951, MA0952, MA2148, MA2149, MA2150, MA0021, MA2961, MA2145, MA2146, MA2147, MA0526, MA0688, MA0687, MA3999, MA3437, MA3438, MA4506, MA1527, MA1550, MA2034, MA2218, MA2448, MA3398, MA2108, MA0023, MA0024, MA0025, MA0280, MA0281, MA0282, MA0323, MA0324, MA0325, MA1235, MA1236, MA1237, MA2280, MA2281, MA2282, MA0150, MA0849, MA4360, MA0269, MA0270, MA0271, MA0272, MA0273, MA0274, MA0275, MA0276, MA4566, MA4567, MA4568, MA4569, MA4570, MA4572, MA4665, MA2633, MA3917, MA3918, MA4207, MA3455, MA3456, MA3457, MA3458, MA4673, MA4378, MA2433, MA2434, MA2435, MA2436, MA2437, MA2438, MA2439, MA2440, MA2441, MA0887, MA0888, MA0889, MA0890, MA3093, MA3094, MA3095, MA2935, MA3014, MA3880, MA3879, MA0279, MA1316, MA0658, MA0659, MA0660, MA0661, MA0662, MA0663, MA0664, MA0665, MA1999, MA0530, MA1417